Cholinergic synapse (SBML model, repository biomodels-net/path2models)

Organism: Homo sapiens
Annotated as: KEGG hsa04725, GO:0032222

Model of “Cholinergic synapse” in “Homo sapiens (human)”
Acetylcholine (ACh) is a neurotransmitter widely distributed in the central (and also peripheral, autonomic and enteric) nervous system (CNS). In the CNS, ACh facilitates many functions, such as learning, memory, attention and motor control. When released in the synaptic cleft, ACh binds to two distinct types of receptors: Ionotropic nicotinic acetylcholine receptors (nAChR) and metabotropic muscarinic acetylcholine receptors (mAChRs). The activation of nAChR by ACh leads to the rapid influx of Na+ and Ca2+ and subsequent cellular depolarization. Activation of mAChRs is relatively slow (milliseconds to seconds) and, depending on the subtypes present (M1-M5), they directly alter cellular homeostasis of phospholipase C, inositol trisphosphate, cAMP, and free calcium. In the cleft, ACh may also be hydrolyzed by acetylcholinesterase (AChE) into choline and acetate. The choline derived from ACh hydrolysis is recovered by a presynaptic high-affinity choline transporter (CHT).
Original Entry
KGML comment: “Creation date: Jun 8, 2011 16:56:10 +0900 (GMT+09:00)”
KGML version was: 0.71


Species
- Fat digestion and absorption: symbol qual_Fat_digestion_and_absorption; KEGG hsa04975; GO:0044241; GO:0030299. Original Kegg Entry Fat digestion and absorption - Homo sapiens (human)
- CHRN: symbol qual_CHRN; KEGG hsa:1136; KEGG hsa:1137; KEGG hsa:1139; KEGG hsa:1141; KEGG hsa:1143; KEGG hsa:8973; GeneID 1136; GeneID 1137. Original Kegg Entry Description for “CHRNA3, LNCR2, MGC104879, NACHRA3, PAOD2”: cholinergic receptor, nicotinic, alpha 3 Description for “CHRNA4, BFNC, EBN, EBN1, FLJ95812, NACHR, NACHRA4, NACRA4”: cholinergic receptor, nicotinic, alpha 4 Description for “CHRNA7, CHRNA7-2, NACHRA7”: cholinergic receptor, nicotinic, alpha 7 Description for “CHRNB2, EFNL3, nAChRB2”: cholinergic receptor, nicotinic, beta 2 (neuronal) Description for “CHRNB4”: cholinergic receptor, nicotinic, beta 4 Description for “CHRNA6, CHNRA6”: cholinergic receptor, nicotinic, alpha 6
- CHRM1: symbol qual_CHRM1; KEGG hsa:1128; GeneID 1128; OMIM:118510; Ensembl ENSG00000168539; UniProt P11229 CHRM1; UniProt Q53XZ3; hgnc HGNC:1950. Original Kegg Entry Description for “CHRM1, HM1, M1, M1R, MGC30125”: cholinergic receptor, muscarinic 1
- CHRM2: symbol qual_CHRM2; KEGG hsa:1129; GeneID 1129; OMIM:118493; Ensembl ENSG00000181072; UniProt P08172 CHRM2; UniProt A4D1Q0; UniProt Q6SL56; UniProt Q86SJ1. Original Kegg Entry Description for “CHRM2, FLJ43243, HM2, MGC120006, MGC120007”: cholinergic receptor, muscarinic 2
- CHRM4: symbol qual_CHRM4; KEGG hsa:1132; GeneID 1132; OMIM:118495; Ensembl ENSG00000180720; UniProt P08173 CHRM4; hgnc HGNC:1953. Original Kegg Entry Description for “CHRM4, HM4, M4R”: cholinergic receptor, muscarinic 4
- ACHE: symbol qual_ACHE; KEGG hsa:43; GeneID 43; OMIM:100740; Ensembl ENSG00000087085; UniProt P22303 ACHE; hgnc HGNC:108; EC 3.1.1.7. Original Kegg Entry Description for “ACHE, ACEE, ARACHE, N-ACHE, YT”: acetylcholinesterase (EC:3.1.1.7)
- SLC18A3: symbol qual_SLC18A3; KEGG hsa:6572; GeneID 6572; OMIM:600336; Ensembl ENSG00000187714; UniProt Q16572 SLC18A3; hgnc HGNC:10936. Original Kegg Entry Description for “SLC18A3, MGC12716, VACHT”: solute carrier family 18 (vesicular acetylcholine), member 3
- Acetyl-CoA: symbol qual_AcetylCoA; KEGG C00024; CHEBI:15351. Original Kegg Entry Acetyl coenzyme A All given names: Acetyl-CoA Acetyl coenzyme A Formula: C23H38N7O17P3S
- Acetylcholine: symbol qual_Acetylcholine; KEGG C01996; CHEBI:15355. Original Kegg Entry O-Acetylcholine All given names: Acetylcholine O-Acetylcholine Formula: C7H16NO2
- ADCY: symbol qual_ADCY; KEGG hsa:107; KEGG hsa:108; KEGG hsa:109; KEGG hsa:111; KEGG hsa:112; KEGG hsa:113; KEGG hsa:114; KEGG hsa:115. Original Kegg Entry Description for “ADCY1, AC1”: adenylate cyclase 1 (brain) (EC:4.6.1.1) Description for “ADCY2, AC2, FLJ16822, FLJ45092, HBAC2, KIAA1060, MGC133314”: adenylate cyclase 2 (brain) (EC:4.6.1.1) Description for “ADCY3, AC3, KIAA0511”: adenylate cyclase 3 (EC:4.6.1.1) Description for “ADCY5, AC5”: adenylate cyclase 5 (EC:4.6.1.1) Description for “ADCY6, AC6, DKFZp779F075, KIAA0422”: adenylate cyclase 6 (EC:4.6.1.1) Description for “ADCY7, AC7, FLJ36387, KIAA0037”: adenylate cyclase 7 (EC:4.6.1.1) Description for “ADCY8, AC8, ADCY3, HBAC1”: adenylate cyclase 8 (brain) (EC:4.6.1.1)
- PRK: symbol qual_PRK; KEGG hsa:5566; KEGG hsa:5567; KEGG hsa:5568; KEGG hsa:5613; GeneID 5566; GeneID 5567; GeneID 5568; GeneID 5613. Original Kegg Entry Description for “PRKACA, MGC102831, MGC48865, PKACA”: protein kinase, cAMP-dependent, catalytic, alpha (EC:2.7.11.11) Description for “PRKACB, DKFZp781I2452, MGC41879, MGC9320, PKACB”: protein kinase, cAMP-dependent, catalytic, beta (EC:2.7.11.11) Description for “PRKACG, KAPG, PKACg”: protein kinase, cAMP-dependent, catalytic, gamma (EC:2.7.11.11) Description for “PRKX, PKX1”: protein kinase, X-linked (EC:2.7.11.1)
- GNA: symbol qual_GNA; KEGG hsa:2767; KEGG hsa:2776; GeneID 2767; GeneID 2776; OMIM:139313; OMIM:600998; Ensembl ENSG00000088256; Ensembl ENSG00000156052. Original Kegg Entry Description for “GNA11, GNA-11”: guanine nucleotide binding protein (G protein), alpha 11 (Gq class) Description for “GNAQ, G-ALPHA-q, GAQ”: guanine nucleotide binding protein (G protein), q polypeptide
- PLCB: symbol qual_PLCB; KEGG hsa:23236; KEGG hsa:5330; KEGG hsa:5331; KEGG hsa:5332; GeneID 23236; GeneID 5330; GeneID 5331; GeneID 5332. Original Kegg Entry Description for “PLCB1, EIEE12, FLJ45792, PI-PLC, PLC-154, PLC-I, PLC154, PLCB1A, PLCB1B”: phospholipase C, beta 1 (phosphoinositide-specific) (EC:3.1.4.11) Description for “PLCB2, FLJ38135”: phospholipase C, beta 2 (EC:3.1.4.11) Description for “PLCB3, FLJ37084”: phospholipase C, beta 3 (phosphatidylinositol-specific) (EC:3.1.4.11) Description for “PLCB4, FLJ16169, PI-PLC”: phospholipase C, beta 4 (EC:3.1.4.11)
- cAMP: symbol qual_cAMP; KEGG C00575; CHEBI:17489. Original Kegg Entry cAMP All given names: 3',5'-Cyclic AMP Cyclic adenylic acid Cyclic AMP Adenosine 3',5'-phosphate Adenosine 3',5'-cyclic phosphate cAMP Formula: C10H12N5O6P
- Ins(1,4,5)P3: symbol qual_Ins145P3; KEGG C01245; CHEBI:16595. Original Kegg Entry Ins(1,4,5)P3 All given names: D-myo-Inositol 1,4,5-trisphosphate 1D-myo-Inositol 1,4,5-trisphosphate Inositol 1,4,5-trisphosphate Ins(1,4,5)P3 Formula: C6H15O15P3
- Diglyceride: symbol qual_Diglyceride; KEGG C00165; CHEBI:18035. Original Kegg Entry Diglyceride All given names: Diacylglycerol Diglyceride Formula: C5H6O5R2
- ITPR: symbol qual_ITPR; KEGG hsa:3708; KEGG hsa:3709; KEGG hsa:3710; GeneID 3708; GeneID 3709; GeneID 3710; OMIM:147265; OMIM:600144. Original Kegg Entry Description for “ITPR1, DKFZp313E1334, DKFZp313N1434, INSP3R1, IP3R, IP3R1, SCA15, SCA16”: inositol 1,4,5-trisphosphate receptor, type 1 Description for “ITPR2, IP3R2”: inositol 1,4,5-trisphosphate receptor, type 2 Description for “ITPR3, FLJ36205, IP3R, IP3R3”: inositol 1,4,5-trisphosphate receptor, type 3
- Ca2+: symbol qual_Ca2; KEGG C00076; CHEBI:29108. Original Kegg Entry Calcium ion All given names: Calcium cation Ca2+ Calcium(2+) Calcium ion Formula: Ca
- PRKC: symbol qual_PRKC; KEGG hsa:5578; KEGG hsa:5579; KEGG hsa:5582; GeneID 5578; GeneID 5579; GeneID 5582; OMIM:176960; OMIM:176970. Original Kegg Entry Description for “PRKCA, AAG6, MGC129900, MGC129901, PKC-alpha, PKCA, PRKACA”: protein kinase C, alpha Description for “PRKCB, MGC41878, PKC-beta, PKCB, PRKCB1, PRKCB2”: protein kinase C, beta Description for “PRKCG, MGC57564, PKC-gamma, PKCC, PKCG, SCA14”: protein kinase C, gamma (EC:2.7.11.13)
- Na+: symbol qual_Na; KEGG C01330; KEGG C00076; CHEBI:29101; CHEBI:29108. Original Kegg Entry Sodium ion All given names: Sodium cation Na+ Sodium(1+) Sodium ion Formula: Na Calcium ion All given names: Calcium cation Ca2+ Calcium(2+) Calcium ion Formula: Ca
- CHAT: symbol qual_CHAT; KEGG hsa:1103; GeneID 1103; OMIM:118490; Ensembl ENSG00000070748; UniProt P28329 CHAT; UniProt D3DX95; UniProt Q6LEN6; UniProt Q6LEN5. Original Kegg Entry Description for “CHAT, CHOACTASE, CMS1A, CMS1A2”: choline O-acetyltransferase (EC:2.3.1.6)
- SLC5A7: symbol qual_SLC5A7; KEGG hsa:60482; GeneID 60482; OMIM:608761; Ensembl ENSG00000115665; UniProt Q9GZV3 SLC5A7; hgnc HGNC:14025. Original Kegg Entry Description for “SLC5A7, CHT, CHT1, MGC126299, MGC126300, hCHT”: solute carrier family 5 (choline transporter), member 7
- Choline: symbol qual_Choline; KEGG C00114; CHEBI:15354. Original Kegg Entry Bilineurine All given names: Choline Bilineurine Formula: C5H14NO
- CACNA1: symbol qual_CACNA1; KEGG hsa:773; KEGG hsa:774; GeneID 773; GeneID 774; OMIM:601011; OMIM:601012; Ensembl ENSG00000141837; Ensembl ENSG00000148408. Original Kegg Entry Description for “CACNA1A, APCA, BI, CACNL1A4, CAV2.1, EA2, FHM, HPCA, MHP, MHP1, SCA6”: calcium channel, voltage-dependent, P/Q type, alpha 1A subunit Description for “CACNA1B, BIII, CACNL1A5, CACNN, Cav2.2”: calcium channel, voltage-dependent, N type, alpha 1B subunit
- GNAI3: symbol qual_GNAI3; KEGG hsa:10681; KEGG hsa:2770; KEGG hsa:2771; KEGG hsa:2773; KEGG hsa:2775; KEGG hsa:2782; KEGG hsa:2783; KEGG hsa:2784. Original Kegg Entry Description for “GNB5, FLJ37457, FLJ43714, GB5”: guanine nucleotide binding protein (G protein), beta 5 Description for “GNAI1, Gi”: guanine nucleotide binding protein (G protein), alpha inhibiting activity polypeptide 1 Description for “GNAI2, GIP, GNAI2B, H_LUCA15.1, H_LUCA16.1”: guanine nucleotide binding protein (G protein), alpha inhibiting activity polypeptide 2 Description for “GNAI3, 87U6, FLJ26559”: guanine nucleotide binding protein (G protein), alpha inhibiting activity polypeptide 3 Description for “GNAO1, DKFZp686O0962, G-ALPHA-o, GNAO”: guanine nucleotide bind
- CHRM5: symbol qual_CHRM5; KEGG hsa:1133; GeneID 1133; OMIM:118496; Ensembl ENSG00000184984; UniProt P08912 CHRM5; UniProt Q8IVW0; hgnc HGNC:1954. Original Kegg Entry Description for “CHRM5, HM5, MGC41838”: cholinergic receptor, muscarinic 5
- CHRM3: symbol qual_CHRM3; KEGG hsa:1131; GeneID 1131; OMIM:118494; Ensembl ENSG00000133019; UniProt P20309 CHRM3; hgnc HGNC:1952. Original Kegg Entry Description for “CHRM3, HM3”: cholinergic receptor, muscarinic 3
- Acetate: symbol qual_Acetate; KEGG C00033; CHEBI:15366. Original Kegg Entry Ethanoic acid All given names: Acetate Acetic acid Ethanoic acid Formula: C2H4O2
- CoA: symbol qual_CoA; KEGG C00010; CHEBI:15346. Original Kegg Entry CoA-SH All given names: CoA Coenzyme A CoA-SH Formula: C21H36N7O16P3S
- KCN: symbol qual_KCN; KEGG hsa:3759; KEGG hsa:3761; KEGG hsa:3768; KEGG hsa:3770; KEGG hsa:3784; KEGG hsa:3785; KEGG hsa:3786; KEGG hsa:56479. Original Kegg Entry Description for “KCNJ2, ATFB9, HHBIRK1, HHIRK1, IRK1, KIR2.1, LQT7, SQT3”: potassium inwardly-rectifying channel, subfamily J, member 2 Description for “KCNJ4, HIR, HIRK2, HRK1, IRK-3, IRK3, Kir2.3, MGC142066, MGC142068”: potassium inwardly-rectifying channel, subfamily J, member 4 Description for “KCNJ12, FLJ14167, IRK-2, IRK2, KCNJN1, Kir2.2, Kir2.2v, hIRK, hIRK1, hkir2.2x, kcnj12x”: potassium inwardly-rectifying channel, subfamily J, member 12 Description for “KCNJ14, IRK4, KIAA1942, KIR2.4, MGC46111”: potassium inwardly-rectifying channel, subfamily J, member 14 Descrip
- K+: symbol qual_K; KEGG C00238; CHEBI:29103. Original Kegg Entry Potassium ion All given names: Potassium cation K+ Potassium(1+) Potassium ion Formula: K
- Glycerophospholipid metabolism: symbol qual_Glycerophospholipid_metabolism; KEGG hsa00564; GO:0006650; GO:0046474; GO:0046475. Original Kegg Entry Glycerophospholipid metabolism - Homo sapiens (human)
- Synaptic vesicle cycle: symbol qual_Synaptic_vesicle_cycle; KEGG map04721. Original Kegg Entry Synaptic vesicle cycle
- MAPK: symbol qual_MAPK; KEGG hsa:5594; KEGG hsa:5595; GeneID 5594; GeneID 5595; OMIM:176948; OMIM:601795; Ensembl ENSG00000100030; Ensembl ENSG00000102882. Original Kegg Entry Description for “MAPK1, ERK, ERK2, ERT1, MAPK2, P42MAPK, PRKM1, PRKM2, p38, p40, p41, p41mapk”: mitogen-activated protein kinase 1 Description for “MAPK3, ERK-1, ERK1, ERT2, HS44KDAP, HUMKER1A, MGC20180, P44ERK1, P44MAPK, PRKM3, p44-ERK1, p44-MAPK”: mitogen-activated protein kinase 3
- ATF4: symbol qual_ATF4; KEGG hsa:10488; KEGG hsa:1385; KEGG hsa:148327; KEGG hsa:468; KEGG hsa:64764; KEGG hsa:84699; KEGG hsa:90993; KEGG hsa:9586. Original Kegg Entry Description for “CREB3, LUMAN, LZIP, MGC15333, MGC19782”: cAMP responsive element binding protein 3 Description for “CREB1, CREB, MGC9284”: cAMP responsive element binding protein 1 Description for “CREB3L4, AIBZIP, ATCE1, CREB3, CREB4, JAL, hJAL”: cAMP responsive element binding protein 3-like 4 Description for “ATF4, CREB-2, CREB2, TAXREB67, TXREB”: activating transcription factor 4 (tax-responsive enhancer element B67) Description for “CREB3L2, BBF2H7, MGC131709, MGC71006”: cAMP responsive element binding protein 3-like 2 Description for “CREB3L3, CREB-H, CREBH, MGC12655
- CAMK: symbol qual_CAMK; KEGG hsa:814; KEGG hsa:815; KEGG hsa:816; KEGG hsa:817; KEGG hsa:818; GeneID 814; GeneID 815; GeneID 816. Original Kegg Entry Description for “CAMK4, CaMK_IV, CaMK-GR, IV, MGC36771, caMK”: calcium/calmodulin-dependent protein kinase IV (EC:2.7.11.17) Description for “CAMK2A, CAMKA, KIAA0968”: calcium/calmodulin-dependent protein kinase II alpha (EC:2.7.11.17) Description for “CAMK2B, CAM2, CAMK2, CAMKB, MGC29528”: calcium/calmodulin-dependent protein kinase II beta Description for “CAMK2D, CAMKD, DKFZp686G23119, DKFZp686I2288, MGC44911”: calcium/calmodulin-dependent protein kinase II delta (EC:2.7.11.17) Description for “CAMK2G, CAMK, CAMK-II, CAMKG, FLJ16043, MGC26678”: calcium/calmodulin-depende
- Calcium signaling pathway: symbol qual_Calcium_signaling_pathway; KEGG hsa04020; GO:0019722. Original Kegg Entry Calcium signaling pathway - Homo sapiens (human)
- PIK3: symbol qual_PIK3; KEGG hsa:23533; KEGG hsa:5290; KEGG hsa:5291; KEGG hsa:5293; KEGG hsa:5294; KEGG hsa:5295; KEGG hsa:5296; KEGG hsa:8503. Original Kegg Entry Description for “PIK3R5, F730038I15Rik, FLJ26116, FOAP-2, P101-PI3K, p101”: phosphoinositide-3-kinase, regulatory subunit 5 Description for “PIK3CA, MGC142161, MGC142163, PI3K, p110-alpha”: phosphoinositide-3-kinase, catalytic, alpha polypeptide Description for “PIK3CB, DKFZp779K1237, MGC133043, P110BETA, PI3K, PI3KBETA, PIK3C1”: phosphoinositide-3-kinase, catalytic, beta polypeptide (EC:2.7.1.153) Description for “PIK3CD, P110DELTA, PI3K, p110D”: phosphoinositide-3-kinase, catalytic, delta polypeptide (EC:2.7.1.153) Description for “PIK3CG, PI3CG, PI3K, PI3Kgamma, PIK3”: p
- AKT: symbol qual_AKT; KEGG hsa:10000; KEGG hsa:207; KEGG hsa:208; GeneID 10000; GeneID 207; GeneID 208; OMIM:611223; OMIM:164730. Original Kegg Entry Description for “AKT3, DKFZp434N0250, PKB-GAMMA, PKBG, PRKBG, RAC-PK-gamma, RAC-gamma, STK-2”: v-akt murine thymoma viral oncogene homolog 3 (protein kinase B, gamma) (EC:2.7.11.1) Description for “AKT1, AKT, MGC99656, PKB, PKB-ALPHA, PRKBA, RAC, RAC-ALPHA”: v-akt murine thymoma viral oncogene homolog 1 Description for “AKT2, PKBB, PKBBETA, PRKBB, RAC-BETA”: v-akt murine thymoma viral oncogene homolog 2
- BCL2: symbol qual_BCL2; KEGG hsa:596; GeneID 596; OMIM:151430; Ensembl ENSG00000171791; UniProt P10415 BCL2; UniProt C9JHD5 BCL2; hgnc HGNC:990. Original Kegg Entry Description for “BCL2, Bcl-2, PPP1R50”: B-cell CLL/lymphoma 2
- CACNA1: symbol qual_CACNA1_1; KEGG hsa:775; KEGG hsa:776; KEGG hsa:778; KEGG hsa:779; GeneID 775; GeneID 776; GeneID 778; GeneID 779. Original Kegg Entry Description for “CACNA1C, CACH2, CACN2, CACNL1A1, CCHL1A1, CaV1.2, MGC120730, TS”: calcium channel, voltage-dependent, L type, alpha 1C subunit Description for “CACNA1D, CACH3, CACN4, CACNL1A2, CCHL1A2, Cav1.3”: calcium channel, voltage-dependent, L type, alpha 1D subunit Description for “CACNA1F, AIED, COD3, COD4, CORDX, CORDX3, CSNB2, CSNB2A, CSNBX2, Cav1.4, JM8, JMC8, OA2”: calcium channel, voltage-dependent, L type, alpha 1F subunit Description for “CACNA1S, CACNL1A3, CCHL1A3, Cav1.1, HOKPP, HOKPP1, MHS5, TTPP1, hypoPP”: calcium channel, voltage-dependent, L type, alpha
- CHRNA7: symbol qual_CHRNA7; KEGG hsa:1139; GeneID 1139; OMIM:118511; Ensembl ENSG00000175344; UniProt P36544 CHRNA7; UniProt B4DFS0 CHRNA7; hgnc HGNC:1960. Original Kegg Entry Description for “CHRNA7, CHRNA7-2, NACHRA7”: cholinergic receptor, nicotinic, alpha 7
- CHRM: symbol qual_CHRM; KEGG hsa:1128; KEGG hsa:1131; KEGG hsa:1133; GeneID 1128; GeneID 1131; GeneID 1133; OMIM:118510; OMIM:118494. Original Kegg Entry Description for “CHRM1, HM1, M1, M1R, MGC30125”: cholinergic receptor, muscarinic 1 Description for “CHRM3, HM3”: cholinergic receptor, muscarinic 3 Description for “CHRM5, HM5, MGC41838”: cholinergic receptor, muscarinic 5
- PIK3: symbol qual_PIK3_1; KEGG hsa:23533; KEGG hsa:5294; KEGG hsa:5295; KEGG hsa:5296; KEGG hsa:8503; GeneID 23533; GeneID 5294; GeneID 5295. Original Kegg Entry Description for “PIK3R5, F730038I15Rik, FLJ26116, FOAP-2, P101-PI3K, p101”: phosphoinositide-3-kinase, regulatory subunit 5 Description for “PIK3CG, PI3CG, PI3K, PI3Kgamma, PIK3”: phosphoinositide-3-kinase, catalytic, gamma polypeptide Description for “PIK3R1, GRB1, p85, p85-ALPHA”: phosphoinositide-3-kinase, regulatory subunit 1 (alpha) Description for “PIK3R2, P85B, p85, p85-BETA”: phosphoinositide-3-kinase, regulatory subunit 2 (beta) Description for “PIK3R3, DKFZp686P05226, FLJ41892, p55, p55-GAMMA”: phosphoinositide-3-kinase, regulatory subunit 3 (gamma)
- NRAS: symbol qual_NRAS; KEGG hsa:3265; KEGG hsa:3845; KEGG hsa:4893; GeneID 3265; GeneID 3845; GeneID 4893; OMIM:190020; OMIM:190070. Original Kegg Entry Description for “HRAS, C-BAS/HAS, C-H-RAS, C-HA-RAS1, CTLO, H-RASIDX, HAMSV, HRAS1, K-RAS, N-RAS, RASH1”: v-Ha-ras Harvey rat sarcoma viral oncogene homolog Description for “KRAS, C-K-RAS, K-RAS2A, K-RAS2B, K-RAS4A, K-RAS4B, KI-RAS, KRAS1, KRAS2, NS, NS3, RASK2”: v-Ki-ras2 Kirsten rat sarcoma viral oncogene homolog Description for “NRAS, ALPS4, N-ras, NRAS1, NS6”: neuroblastoma RAS viral (v-ras) oncogene homolog
- MAP2K1: symbol qual_MAP2K1; KEGG hsa:5604; GeneID 5604; OMIM:176872; Ensembl ENSG00000169032; UniProt Q02750 MAP2K1; UniProt A4QPA9; hgnc HGNC:6840; EC 2.7.12.2. Original Kegg Entry Description for “MAP2K1, MAPKK1, MEK1, MKK1, PRKMK1”: mitogen-activated protein kinase kinase 1 (EC:2.7.12.2)
- FOS: symbol qual_FOS; KEGG hsa:2353; GeneID 2353; OMIM:164810; Ensembl ENSG00000170345; UniProt P01100 FOS; UniProt Q6FG41; hgnc HGNC:3796. Original Kegg Entry Description for “FOS, AP-1, C-FOS, p55”: FBJ murine osteosarcoma viral oncogene homolog
- JAK2: symbol qual_JAK2; KEGG hsa:3717; GeneID 3717; OMIM:147796; Ensembl ENSG00000096968; UniProt O60674 JAK2; hgnc HGNC:6192; EC 2.7.10.2. Original Kegg Entry Description for “JAK2, JTK10”: Janus kinase 2
- FYN: symbol qual_FYN; KEGG hsa:2534; GeneID 2534; OMIM:137025; Ensembl ENSG00000010810; UniProt P06241 FYN; UniProt E1P556; hgnc HGNC:4037; EC 2.7.10.2. Original Kegg Entry Description for “FYN, MGC45350, SLK, SYN, p59-FYN”: FYN oncogene related to SRC, FGR, YES (EC:2.7.10.2)
- KCNJ: symbol qual_KCNJ; KEGG hsa:3760; KEGG hsa:3763; GeneID 3760; GeneID 3763; OMIM:601534; OMIM:600877; Ensembl ENSG00000162989; Ensembl ENSG00000157542. Original Kegg Entry Description for “KCNJ3, GIRK1, KGA, KIR3.1”: potassium inwardly-rectifying channel, subfamily J, member 3 Description for “KCNJ6, BIR1, GIRK-2, GIRK2, KATP-2, KATP2, KCNJ7, KIR3.2, MGC126596, hiGIRK2”: potassium inwardly-rectifying channel, subfamily J, member 6
- Phosphatidylinositol-4,5-bisphosphate: symbol qual_Phosphatidylinositol45bisphosphate; KEGG C04637; CHEBI:18348. Original Kegg Entry 1,2-Diacyl-sn-glycero-3-phospho-(1'-myo-inositol-4',5'-bisphosphate) All given names: 1-Phosphatidyl-D-myo-inositol 4,5-bisphosphate 1-Phosphatidyl-1D-myo-inositol 4,5-bisphosphate Phosphatidyl-myo-inositol 4,5-bisphosphate Phosphatidylinositol-4,5-bisphosphate 1,2-Diacyl-sn-glycero-3-phospho-(1'-myo-inositol-4',5'-bisphosphate) Formula: C11H19O19P3R2
- MAPK signaling pathway: symbol qual_MAPK_signaling_pathway; KEGG hsa04010. Original Kegg Entry MAPK signaling pathway - Homo sapiens (human)

Logical rules
- CHRM2: 
   inputs: Acetylcholine (activates)
- CHRM4: 
   inputs: Acetylcholine (activates)
- GNAI3: 
   inputs: CHRM2 (activates)
- GNAI3: 
   inputs: CHRM4 (activates)
- CHRNA7: 
   inputs: Acetylcholine (activates)
- CHRM: 
   inputs: Acetylcholine (activates)
- CHRM5: 
   inputs: Acetylcholine (activates)
- CHRM3: 
   inputs: Acetylcholine (activates)
- CHRM1: 
   inputs: Acetylcholine (activates)
- CHRM2: 
   inputs: Acetylcholine (activates)
- CHRM4: 
   inputs: Acetylcholine (activates)
- CHRN: 
   inputs: Acetylcholine (activates)
- GNA: 
   inputs: CHRM5 (activates)
- GNA: 
   inputs: CHRM3 (activates)
- GNA: 
   inputs: CHRM1 (activates)
- PLCB: 
   inputs: GNA (activates)
- Ins(1,4,5)P3: 
   inputs: PLCB (activates)
- Diglyceride: 
   inputs: PLCB (activates)
- ITPR: 
   inputs: Ins(1,4,5)P3 (activates)
- PRKC: 
   inputs: Ca2+ (activates)
- PRKC: 
   inputs: Diglyceride (activates)
- GNAI3: 
   inputs: CHRM2 (activates)
- GNAI3: 
   inputs: CHRM4 (activates)
- KCNJ: 
   inputs: GNAI3 (activates)
- PIK3 (qual_PIK3_1): 
   inputs: GNAI3 (activates)
- FOS: 
   inputs: MAPK (activates)
- cAMP: 
   inputs: ADCY (activates)
- PRK: 
   inputs: cAMP (activates)
- Na+: 
   inputs: PRK (activates)
- ADCY: 
   inputs: PRK (activates)
- CAMK: 
   inputs: Na+ (activates)
- FYN: 
   inputs: Na+ (activates)
- PIK3 (qual_PIK3): 
   inputs: FYN (activates)
- JAK2: 
   inputs: CHRN (activates)
- PIK3 (qual_PIK3): 
   inputs: JAK2 (activates)
- BCL2: 
   inputs: AKT (activates)
- MAPK: 
   inputs: PRK (activates)
- ATF4: 
   inputs: MAPK (activates)
- CACNA1 (qual_CACNA1): 
   inputs: GNAI3 (inhibits)
- ADCY: 
   inputs: GNAI3 (inhibits)
- MAPK: 
   inputs: CAMK (activates)
- AKT: 
   inputs: PIK3 (qual_PIK3) (activates)
- NRAS: 
   inputs: PIK3 (qual_PIK3_1) (activates)
- MAP2K1: 
   inputs: NRAS (activates)
- MAPK: 
   inputs: MAP2K1 (activates)